PhnR regulon
Pseudomonas syringae pv. tomato str. DC3000, RegPrecise 3

Biological process: Phosphonate utilization; 2-aminoethylphosphonate utilization
Regulator family: GntR/Others
Regulator locus tag: PSPTO3877
Regulog: PhnR - Pseudomonadaceae
Regulator type: Transcription factor
Regulation mode: repressor
Size: 7 genes in 2 operons
Method: comparative genomics reconstruction; positions are relative to the first gene's start codon

Regulated operons:
Operon phnR
  Sites: TGGTCTAGATCA at -304 (score 4.7); TGGTCTAGTCCA at -24 (score 5.3)
  phnR (PSPTO3877): 2-aminoethylphosphonate uptake and metabolism regulator, GntR family
Operon phnS-PF01663-phnU-phnV-phnT-COG0560
  Sites: TGGACTAGACCA at -345 (score 5.4); TGATCTAGACCA at -65 (score 5.4)
  phnS (PSPTO3878): 2-aminoethylphosphonate ABC transporter, periplasmic binding component (TC 3.A.1.9.1)
  PF01663 (PSPTO3879): type I phosphodiesterase
  phnU (PSPTO3880): 2-aminoethylphosphonate ABC transporter, permease protein I (TC 3.A.1.9.1)
  phnV (PSPTO3881): 2-aminoethylphosphonate ABC transporter, permease protein II (TC 3.A.1.9.1)
  phnT (PSPTO3882): 2-aminoethylphosphonate ABC transporter, ATP-binding protein (TC 3.A.1.9.1)
  COG0560 (PSPTO3883): Phosphoserine phosphatase (EC 3.1.3.3)
